Olfr23 (MGI:MGI:109312)
Organism: Mus musculus
Type: Gene Ontology causal activity model

Annotated activities:
- Or1e17 acts causally upstream of or within sensory perception of smell [sequence alignment: PMID 14611657]
- Or1e17 acts causally upstream of or within G protein-coupled receptor signaling pathway [sequence alignment: PMID 14611657]
- Or1e17 has olfactory receptor activity [sequence alignment: PMID 14611657]
Other statements:
- Or1e17 (located in membrane) [sequence alignment: PMID 14611657]